EC 1.17.1.11: formate dehydrogenase (NAD+, ferredoxin) (BRENDA)
Reaction: 2 formate + + 2 oxidized ferredoxin [iron-sulfur] cluster = 2 CO2 + + + 2 reduced ferredoxin [iron-sulfur] cluster
Synonyms: EC 1.2.1.93, electron-bifurcating formate dehydrogenase, Fdh/Hyl, HylABC-FdhF2, NAD-dependent formate dehydrogenase

Protein in Gottschalkia acidurici: fdhF2 (K0B3A3), hydA (K0AXR5), hydB (K0B622), hydC (K0B468) (K0B3A3: formate dehydrogenase subunit, K0AXR5: subunit HylA, K0B622: subunit HylB, K0B468: subunit HylC) [Wang 2013]
Natural substrates and products in Gottschalkia acidurici: formate + 2 NAD+ + 2 oxidized ferredoxin iron-sulfur cluster -> CO2 + 2 NADH + 2 reduced ferredoxin iron-sulfur cluster [Wang 2013]
Substrates and products in Gottschalkia acidurici: formate + 2 NAD+ + 2 oxidized ferredoxin iron-sulfur cluster -> CO2 + 2 NADH + 2 reduced ferredoxin iron-sulfur cluster (ferredoxin is not reduced in the absence of NAD+, and NAD+ is not reduced in the absence of ferredoxin. NADP+ can not substitute for NAD+) [Wang 2013]
Cofactors in Gottschalkia acidurici: Fe-S center (the enzyme contains iron-sulfur clusters) [Wang 2013]; FMN (enzyme preparation contains FMN) [Wang 2013]; NAD+ (NADP+ can not substitute for NAD+) [Wang 2013]
Localisation in Gottschalkia acidurici: cytoplasm [Wang 2013]
Subunits in Gottschalkia acidurici: x * 99000 (formate dehydrogenase subunit FdhF2) + x * 68000 (HylB) + x * 35900 (HylA) + x * 18400 (HylC), SDS-PAGE, calculated from sequence [Wang 2013]
Molecular weight in Gottschalkia acidurici: 18400 Da (x * 99000 (formate dehydrogenase subunit FdhF2) + x * 68000 (HylB) + x * 35900 (HylA) + x * 18400 (HylC), SDS-PAGE, calculated from sequence) [Wang 2013]; 35900 Da (x * 99000 (formate dehydrogenase subunit FdhF2) + x * 68000 (HylB) + x * 35900 (HylA) + x * 18400 (HylC), SDS-PAGE, calculated from sequence) [Wang 2013]; 68000 Da (x * 99000 (formate dehydrogenase subunit FdhF2) + x * 68000 (HylB) + x * 35900 (HylA) + x * 18400 (HylC), SDS-PAGE, calculated from sequence) [Wang 2013]; 99000 Da (x * 99000 (formate dehydrogenase subunit FdhF2) + x * 68000 (HylB) + x * 35900 (HylA) + x * 18400 (HylC), SDS-PAGE, calculated from sequence) [Wang 2013]
Temperature optimum in Gottschalkia acidurici: 37 °C [Wang 2013]
Names used in Gottschalkia acidurici: electron-bifurcating formate dehydrogenase [Wang 2013]; Fdh/Hyl [Wang 2013]

Protein in Gottschalkia acidurici DSM 604: fdhF2 (K0B3A3), hydA (K0AXR5), hydB (K0B622), hydC (K0B468) (K0B3A3: formate dehydrogenase subunit, K0AXR5: subunit HylA, K0B622: subunit HylB, K0B468: subunit HylC) [Wang 2013]
Natural substrates and products in Gottschalkia acidurici DSM 604: formate + 2 NAD+ + 2 oxidized ferredoxin iron-sulfur cluster -> CO2 + 2 NADH + 2 reduced ferredoxin iron-sulfur cluster [Wang 2013]
Substrates and products in Gottschalkia acidurici DSM 604: formate + 2 NAD+ + 2 oxidized ferredoxin iron-sulfur cluster -> CO2 + 2 NADH + 2 reduced ferredoxin iron-sulfur cluster (ferredoxin is not reduced in the absence of NAD+, and NAD+ is not reduced in the absence of ferredoxin. NADP+ can not substitute for NAD+) [Wang 2013]

References:
[Wang 2013] Wang, S.; Huang, H.; Kahnt, J.; Thauer, R.K. Clostridium acidurici electron-bifurcating formate dehydrogenase (2013), Appl. Environ. Microbiol., 79, 6176-6179.